citR
Bacillus subtilis 168, DBTBS 4.1

Genes
Genes Synonyms Direction Genome position Function COG ID
citR
- 1020073..1020948 COG0583K

Operon evidence: Genome analysis
Reference: Jin S & Sonenshein AL (1994)

Promoters

Binding factor Regulation Location Absolute position Binding seq.(cis-element) Experimental evidence
SigA Promoter -46:+19 1020983..1021047 CCCTATCCTTTTCTGTTATTATAGTAAATATAATATTTAAAAAATAATCAATATTTTAAAGGGAA Jin S, et al. (1994): PE

Terminator

Terminator sequence Absolute position Position from stop codon Free energy [kcal/mol] Downstream of
AAAAACCCGTTCCAATGAACGGGTTTTCTCTAAAAATT
     >>>>>>>    <<<<<<<
1020016..1020033
40..57
-11.9
citR
